# Bmpr1a-Related Juvenile Polyposis
Organism: Homo sapiens
Source: DisGeNet, disease

Members (2):
BMPR1A, SMAD4